Transcription factor: Esrrg (estrogen-related receptor gamma)
Species: Mus musculus
Database: TRRUST v2
Content: regulatory links found by sentence-based text mining and checked by hand

Activated targets (3):
- Mir127 (microRNA 127): PMID 18776219
- Nr0b1 (nuclear receptor subfamily 0, group B, member 1): PMID 16314306
- Mir433 (microRNA 433): PMID 18776219

Targets, direction not stated (1):
- Yy1 (YY1 transcription factor): PMID 19721712
